The clinical pathway in patients with suspected prostate cancer
AI in Prostate MRI: A Task-Based Review. Moon Hyung Choi, et al. J Korean Soc Radiol. 2025 Nov;86(6). PMC12710269, F1

Orange-outlined boxes indicate specific tasks where AI applications for prostate MRI are explored or proposed.ciPCa = clinically insignificant prostate cancer, csPCa = clinically significant prostate cancer, RP = radical prostatectomy, RT = radiotherapy
